Rgmb
Organism: Mus musculus
Protein name: Repulsive guidance molecule B

Receptors in cell-cell communication lists:
Neo1 (Neogenin): listed by Baccin 2020, Cain 2020, CellTalkDB, ConnectomeDB2025, LIANA mouse consensus, OmniPath ligrecextra, Skelly 2018; inferred from the human pair; membrane ligand; curators' verdict: correct; PMID 27143755, 19944164, 15258590, 25938661
Bmpr1b (Bone morphogenetic protein receptor type-1B): listed by Cain 2020, LIANA mouse consensus, OmniPath ligrecextra, Skelly 2018; PMID 32196115
Bmpr2 (Bone morphogenetic protein receptor type-2): listed by Cain 2020, LIANA mouse consensus, OmniPath ligrecextra, Skelly 2018; PMID 32196115
Hjv (Hemojuvelin): listed by Cain 2020, OmniPath ligrecextra, Skelly 2018; PMID 32196115
Ctla4 (Cytotoxic T-lymphocyte protein 4): listed by ConnectomeDB2025; inferred from the human pair; PMID 31061392
Pdcd1lg2 (Programmed cell death 1 ligand 2): listed by ConnectomeDB2025; PMID 24752301